MNXR120684: reaction in the MetaNetX namespace

Reaction: GDP + dTDP = GTP + dTMP
Mass and charge balanced.
Compounds:
- GDP (MNXM1103285; chebi:58189), C10H12N5O11P2, charge -3, SMILES NC1=NC2=C(N=CN2[C@@H]2O[C@H](COP(=O)([O-])OP(=O)([O-])[O-])[C@@H](O)[C@H]2O)C(=O)N1
- dTDP (MNXM152; chebi:58369), C10H13N2O11P2, charge -3, SMILES CC1=CN([C@H]2C[C@H](O)[C@@H](COP(=O)([O-])OP(=O)([O-])[O-])O2)C(=O)NC1=O
- GTP (MNXM1103553; chebi:37565), C10H12N5O14P3, charge -4, SMILES NC1=NC2=C(N=CN2[C@@H]2O[C@H](COP(=O)([O-])OP(=O)([O-])OP(=O)([O-])[O-])[C@@H](O)[C@H]2O)C(=O)N1
- dTMP (MNXM257; chebi:63528), C10H13N2O8P, charge -2, SMILES CC1=CN([C@H]2C[C@H](O)[C@@H](COP(=O)([O-])[O-])O2)C(=O)NC1=O
EC numbers: 2.7.4.M1

The same reaction in each source database:
- MetaCyc RXN-17141: GTP + dTMP = GDP + dTDP
- Rhea 62140: dTMP + GTP = dTDP + GDP
- ModelSEED rxn47401: GTP + H+ + dTMP = GDP + dTDP
